Tricarboxylic acid cycle in Azotobacter vinelandii (strain DJ / ATCC BAA-1303)

Class: Carbohydrate metabolism

Sub-pathway: succinate from succinyl-CoA (ligase route)
Step 1 of 1: Succinate--CoA ligase [ADP-forming] subunit beta, gene sucC (Avin_29740), UniProt C1DM53, EC 6.2.1.5
  succinyl-CoA + ADP + phosphate => succinate + ATP + CoA [RHEA:17661]
  succinyl-CoA + GDP + phosphate => GTP + succinate + CoA [RHEA:22120]
  Cofactors: Mg(2+)
  Function: Succinyl-CoA synthetase functions in the citric acid cycle (TCA), coupling the hydrolysis of succinyl-CoA to the synthesis of either ATP or GTP and thus represents the only step of substrate-level phosphorylation in the TCA. The beta subunit provides nucleotide specificity of the enzyme and binds the substrate succinate, while the binding sites for coenzyme A and phosphate are found in the alpha subunit.
  Evidence for the pathway: by sequence model
